Automatic matches of the figure's words to Homo sapiens gene names (unchecked): LRP6, LRP5, APC, CTNNB1

Caption: Illustrating wnt/APC pathway followed by these tumors with available drugs and their targets
Paper: Consensus Molecular Subtypes (CMS) Classification: a progress towards Subtype-Driven treatments in colorectal cancer. Akshay Kantha, et al. World J Surg Oncol. 2026;24(NA). PMC12763931, F3
Pathway figure: Consensus Molecular Subtypes (CMS) Classification: a progress towards Subtype-Driven treatments in colorectal cancer
